Target: MARVELD2
Organism: Homo sapiens
Identifier: Q8N4S9
Protein name: MARVEL domain-containing protein 2

Regulation collected from pathway and interaction resources:
- ATM (Serine-protein kinase ATM) acts on MARVELD2 [SPIKE; PMID 17525332]

Intercellular roles and location: intracellular, plasma membrane, tight junction, transmembrane
NetPath pathways: Epidermal growth factor receptor (EGFR)